Parasympathomimetic agent
KEGG drug group DG01719

[Class]
- Neuropsychiatric agent

[Members]
- Neostigmine
- D08261  Neostigmine (BAN)
- D00995  Neostigmine bromide (JAN/USP/INN)  <JP>
- D00998  Neostigmine methylsulfate (JP19/USP)  <JP/US>
- Pyridostigmine
- C07410  Pyridostigmine
- D00487  Pyridostigmine bromide (JP19/USP/INN)  <JP/US>
- Distigmine
- C16823  Distigmine
- D01228  Distigmine bromide (JP19/INN)  <JP>
- Ambenonium
- C07773  Ambenonium
- D01001  Ambenonium chloride (JP19/INN)  <JP>
- D00524  Carbachol (JAN/USP/INN)  <US>
- Bethanechol
- C06850  Bethanechol
- D01000  Bethanechol chloride (JP19/USP)  <JP/US>
- Pilocarpine
- D00525  Pilocarpine (JAN/USP)
- D02200  Pilocarpine hydrochloride (JP19/USP)  <JP/US>
- D05478  Pilocarpine nitrate (USP)
- D08376  Pilocarpine borate
- D07349  Choline alfoscerate (INN)
- Cevimeline
- D07667  Cevimeline (INN)
- D00661  Cevimeline hydrochloride (USAN); Cevimeline hydrochloride hydrate (JAN)  <JP/US>
